NosK, Alpha/beta-hydrolase fold protein (MITE MITE0000258; uniprot C6FX50, genpept ACR48340.1)

Organism: Streptomyces actuosus
Cluster: nosiheptide (MIBiG BGC0000610)
Auxiliary enzymes: NosI (Adenylation protein); NosJ (Thiolation protein)
NosK works in tandem with NosI and NosJ to perform the post-translational modification.

Reaction 1: other. Attaches 3-methyl-2-indolic acid (MIA) via through S-MIAylation to Cys8 in the nosiheptin biosynthetic pathway. Current knowledge indicates that the full leader peptide is required for substrate recognition.
  CCC(C)C(NC(=O)C(CC(=O)O)NC(=O)C(CC(C)C)NC(=O)C(CC(=O)O)NC(=O)C(CO)NC(=O)C(CC(C)C)NC(=O)C(Cc1c[nH]cn1)NC(=O)C(C)NC(=O)C(C)NC(=O)C(CC(=O)O)NC(=O)C(N)CCSC)C(=O)NC(CC(=O)O)C(=O)NC(C)C(=O)NC(CC(C)C)C(=O)NC(CCC(=O)O)C(=O)NC(C(=O)NC(CO)C(=O)NC(CCC(=O)O)C(=O)NC(Cc1ccccc1)C(=O)NC(CC(C)C)C(=O)NC(CC(=O)O)C(=O)NC(CCC(=O)O)C(=O)NC(CO)C(=O)NC(CCCNC(=N)N)C(=O)NC(CC(C)C)C(=O)NC(CCC(=O)O)C(=O)NC(CC(=O)O)C(=O)NC(CO)C(=O)NC(CCC(=O)O)C(=O)NC(C(=O)NC(C(=O)NC(C)C(=O)NC(CCCCN)C(=O)NC(C(=O)NC(CCSC)C(=O)NC(CO)C(=O)NC(C)C(=O)NC(CO)c1nc(C(=O)NC(C(=O)NC(c2nc(C(=O)NC(CCC(=O)O)c3nc(C(=O)NC(CS)c4nc(C(=O)NC(CO)c5nc(C(=O)NC(CO)C(=O)NC(CO)C(=O)O)cs5)cs4)cs3)cs2)C(C)O)C(C)O)cs1)C(C)C)C(C)C)C(C)C)C(C)CC => CCC(C)C(NC(=O)C(CC(=O)O)NC(=O)C(CC(C)C)NC(=O)C(CC(=O)O)NC(=O)C(CO)NC(=O)C(CC(C)C)NC(=O)C(Cc1c[nH]cn1)NC(=O)C(C)NC(=O)C(C)NC(=O)C(CC(=O)O)NC(=O)C(N)CCSC)C(=O)NC(CC(=O)O)C(=O)NC(C)C(=O)NC(CC(C)C)C(=O)NC(CCC(=O)O)C(=O)NC(C(=O)NC(CO)C(=O)NC(CCC(=O)O)C(=O)NC(Cc1ccccc1)C(=O)NC(CC(C)C)C(=O)NC(CC(=O)O)C(=O)NC(CCC(=O)O)C(=O)NC(CO)C(=O)NC(CCCNC(=N)N)C(=O)NC(CC(C)C)C(=O)NC(CCC(=O)O)C(=O)NC(CC(=O)O)C(=O)NC(CO)C(=O)NC(CCC(=O)O)C(=O)NC(C(=O)NC(C(=O)NC(C)C(=O)NC(CCCCN)C(=O)NC(C(=O)NC(CCSC)C(=O)NC(CO)C(=O)NC(C)C(=O)NC(CO)c1nc(C(=O)NC(C(=O)NC(c2nc(C(=O)NC(CCC(=O)O)c3nc(C(=O)NC(CSC(=O)c4[nH]c5ccccc5c4C)c4nc(C(=O)NC(CO)c5nc(C(=O)NC(CO)C(=O)NC(CO)C(=O)O)cs5)cs4)cs3)cs2)C(C)O)C(C)O)cs1)C(C)C)C(C)C)C(C)C)C(C)CC (Attachment of MIA to Cys of the modified NosM precursor peptide.) [intermediate]
  reaction SMARTS: [#6:1]-[#6:2]-[#6:3](-[#6:5](-[#6:81](-[#7:83]-[#6:84](-[#6:89](-[#7:91]-[#6:92](-[#6:94](-[#7:96]-[#6:97](-[#6:102](-[#7:104]-[#6:105](-[#6:111](-[#7:113]-[#6:114](-[#6:363](-[#6:365]-[#6:366])-[#6:364])-[#6:115](-[#7:117]-[#6:118](-[#6:121](-[#7:123]-[#6:124](-[#6:130](-[#7:132]-[#6:133](-[#6:141](-[#7:143]-[#6:144](-[#6:149](-[#7:151]-[#6:152](-[#6:157](-[#7:159]-[#6:160](-[#6:166](-[#7:168]-[#6:169](-[#6:172](-[#7:174]-[#6:175](-[#6:183](-[#7:185]-[#6:186](-[#6:191](-[#7:193]-[#6:194](-[#6:200](-[#7:202]-[#6:203](-[#6:208](-[#7:210]-[#6:211](-[#6:214](-[#7:216]-[#6:217](-[#6:223](-[#7:225]-[#6:226](-[#6:360](-[#6:362])-[#6:361])-[#6:227](-[#7:229]-[#6:230](-[#6:357](-[#6:359])-[#6:358])-[#6:231](-[#7:233]-[#6:234](-[#6:236](-[#7:238]-[#6:239](-[#6:245](-[#7:247]-[#6:248](-[#6:354](-[#6:356])-[#6:355])-[#6:249](-[#7:251]-[#6:252](-[#6:257](-[#7:259]-[#6:260](-[#6:263](-[#7:265]-[#6:266](-[#6:268](-[#7:270]-[#6:271](-[#6:274]1:[#7:276]:[#6:277](-[#6:280](-[#7:282]-[#6:283](-[#6:351](-[#8:353])-[#6:352])-[#6:284](-[#7:286]-[#6:287](-[#6:348](-[#8:350])-[#6:349])-[#6:288]2:[#7:290]:[#6:291](-[#6:294](-[#7:296]-[#6:297](-[#6:303]3:[#7:305]:[#6:306](-[#6:309](-[#7:311]-[#6:312](-[#6:315]4:[#7:317]:[#6:318](-[#6:321](-[#7:323]-[#6:324](-[#6:327]5:[#7:329]:[#6:330](-[#6:333](-[#7:335]-[#6:336](-[#6:339](-[#7:341]-[#6:342](-[#6:345](-[#8:347])=[#8:346])-[#6:343]-[#8:344])=[#8:340])-[#6:337]-[#8:338])=[#8:334]):[#6:331]:[#16:332]:5)-[#6:325]-[#8:326])=[#8:322]):[#6:319]:[#16:320]:4)-[#6:313]-[#16:314])=[#8:310]):[#6:307]:[#16:308]:3)-[#6:298]-[#6:299]-[#6:300](-[#8:302])=[#8:301])=[#8:295]):[#6:292]:[#16:293]:2)=[#8:285])=[#8:281]):[#6:278]:[#16:279]:1)-[#6:272]-[#8:273])=[#8:269])-[#6:267])=[#8:264])-[#6:261]-[#8:262])=[#8:258])-[#6:253]-[#6:254]-[#16:255]-[#6:256])=[#8:250])=[#8:246])-[#6:240]-[#6:241]-[#6:242]-[#6:243]-[#7:244])=[#8:237])-[#6:235])=[#8:232])=[#8:228])=[#8:224])-[#6:218]-[#6:219]-[#6:220](-[#8:222])=[#8:221])=[#8:215])-[#6:212]-[#8:213])=[#8:209])-[#6:204]-[#6:205](-[#8:207])=[#8:206])=[#8:201])-[#6:195]-[#6:196]-[#6:197](-[#8:199])=[#8:198])=[#8:192])-[#6:187]-[#6:188](-[#6:190])-[#6:189])=[#8:184])-[#6:176]-[#6:177]-[#6:178]-[#7:179]-[#6:180](-[#7:182])=[#7:181])=[#8:173])-[#6:170]-[#8:171])=[#8:167])-[#6:161]-[#6:162]-[#6:163](-[#8:165])=[#8:164])=[#8:158])-[#6:153]-[#6:154](-[#8:156])=[#8:155])=[#8:150])-[#6:145]-[#6:146](-[#6:147])-[#6:148])=[#8:142])-[#6:134]-[#6:135]1:[#6:140]:[#6:139]:[#6:138]:[#6:137]:[#6:136]:1)=[#8:131])-[#6:125]-[#6:126]-[#6:127](-[#8:129])=[#8:128])=[#8:122])-[#6:119]-[#8:120])=[#8:116])=[#8:112])-[#6:106]-[#6:107]-[#6:108](-[#8:110])=[#8:109])=[#8:103])-[#6:98]-[#6:99](-[#6:100])-[#6:101])=[#8:95])-[#6:93])=[#8:90])-[#6:85]-[#6:86](-[#8:88])=[#8:87])=[#8:82])-[#7:6]-[#6:7](-[#6:9](-[#7:14]-[#6:15](-[#6:17](-[#7:22]-[#6:23](-[#6:25](-[#7:30]-[#6:31](-[#6:33](-[#7:36]-[#6:37](-[#6:39](-[#7:44]-[#6:45](-[#6:47](-[#7:54]-[#6:55](-[#6:57](-[#7:59]-[#6:60](-[#6:62](-[#7:64]-[#6:65](-[#6:67](-[#7:72]-[#6:73](-[#6:75](-[#6:77]-[#6:78]-[#16:79]-[#6:80])-[#7:76])=[#8:74])-[#6:68]-[#6:69](-[#8:71])=[#8:70])=[#8:66])-[#6:63])=[#8:61])-[#6:58])=[#8:56])-[#6:48]-[#6:49]1:[#7:53]:[#6:52]:[#7:51]:[#6:50]:1)=[#8:46])-[#6:40]-[#6:41](-[#6:42])-[#6:43])=[#8:38])-[#6:34]-[#8:35])=[#8:32])-[#6:26]-[#6:27](-[#8:29])=[#8:28])=[#8:24])-[#6:18]-[#6:19](-[#6:20])-[#6:21])=[#8:16])-[#6:10]-[#6:11](-[#8:13])=[#8:12])=[#8:8])-[#6:4]>>[#6:1]-[#6:2]-[#6:3](-[#6:5](-[#6:81](-[#7:83]-[#6:84](-[#6:89](-[#7:91]-[#6:92](-[#6:94](-[#7:96]-[#6:97](-[#6:102](-[#7:104]-[#6:105](-[#6:111](-[#7:113]-[#6:114](-[#6:363](-[#6:365]-[#6:366])-[#6:364])-[#6:115](-[#7:117]-[#6:118](-[#6:121](-[#7:123]-[#6:124](-[#6:130](-[#7:132]-[#6:133](-[#6:141](-[#7:143]-[#6:144](-[#6:149](-[#7:151]-[#6:152](-[#6:157](-[#7:159]-[#6:160](-[#6:166](-[#7:168]-[#6:169](-[#6:172](-[#7:174]-[#6:175](-[#6:183](-[#7:185]-[#6:186](-[#6:191](-[#7:193]-[#6:194](-[#6:200](-[#7:202]-[#6:203](-[#6:208](-[#7:210]-[#6:211](-[#6:214](-[#7:216]-[#6:217](-[#6:223](-[#7:225]-[#6:226](-[#6:360](-[#6:362])-[#6:361])-[#6:227](-[#7:229]-[#6:230](-[#6:357](-[#6:359])-[#6:358])-[#6:231](-[#7:233]-[#6:234](-[#6:236](-[#7:238]-[#6:239](-[#6:245](-[#7:247]-[#6:248](-[#6:354](-[#6:356])-[#6:355])-[#6:249](-[#7:251]-[#6:252](-[#6:257](-[#7:259]-[#6:260](-[#6:263](-[#7:265]-[#6:266](-[#6:268](-[#7:270]-[#6:271](-[#6:274]1:[#7:276]:[#6:277](-[#6:280](-[#7:282]-[#6:283](-[#6:351](-[#8:353])-[#6:352])-[#6:284](-[#7:286]-[#6:287](-[#6:348](-[#8:350])-[#6:349])-[#6:288]2:[#7:290]:[#6:291](-[#6:294](-[#7:296]-[#6:297](-[#6:303]3:[#7:305]:[#6:306](-[#6:309](-[#7:311]-[#6:312](-[#6:315]4:[#7:317]:[#6:318](-[#6:321](-[#7:323]-[#6:324](-[#6:327]5:[#7:329]:[#6:330](-[#6:333](-[#7:335]-[#6:336](-[#6:339](-[#7:341]-[#6:342](-[#6:345](-[#8:347])=[#8:346])-[#6:343]-[#8:344])=[#8:340])-[#6:337]-[#8:338])=[#8:334]):[#6:331]:[#16:332]:5)-[#6:325]-[#8:326])=[#8:322]):[#6:319]:[#16:320]:4)-[#6:313]-[#16:314]-[#6](-[#6]4:[n&H1]:[#6]5:[#6]:[#6]:[#6]:[#6]:[#6]:5:[#6]:4-[#6])=[#8])=[#8:310]):[#6:307]:[#16:308]:3)-[#6:298]-[#6:299]-[#6:300](-[#8:302])=[#8:301])=[#8:295]):[#6:292]:[#16:293]:2)=[#8:285])=[#8:281]):[#6:278]:[#16:279]:1)-[#6:272]-[#8:273])=[#8:269])-[#6:267])=[#8:264])-[#6:261]-[#8:262])=[#8:258])-[#6:253]-[#6:254]-[#16:255]-[#6:256])=[#8:250])=[#8:246])-[#6:240]-[#6:241]-[#6:242]-[#6:243]-[#7:244])=[#8:237])-[#6:235])=[#8:232])=[#8:228])=[#8:224])-[#6:218]-[#6:219]-[#6:220](-[#8:222])=[#8:221])=[#8:215])-[#6:212]-[#8:213])=[#8:209])-[#6:204]-[#6:205](-[#8:207])=[#8:206])=[#8:201])-[#6:195]-[#6:196]-[#6:197](-[#8:199])=[#8:198])=[#8:192])-[#6:187]-[#6:188](-[#6:190])-[#6:189])=[#8:184])-[#6:176]-[#6:177]-[#6:178]-[#7:179]-[#6:180](-[#7:182])=[#7:181])=[#8:173])-[#6:170]-[#8:171])=[#8:167])-[#6:161]-[#6:162]-[#6:163](-[#8:165])=[#8:164])=[#8:158])-[#6:153]-[#6:154](-[#8:156])=[#8:155])=[#8:150])-[#6:145]-[#6:146](-[#6:147])-[#6:148])=[#8:142])-[#6:134]-[#6:135]1:[#6:140]:[#6:139]:[#6:138]:[#6:137]:[#6:136]:1)=[#8:131])-[#6:125]-[#6:126]-[#6:127](-[#8:129])=[#8:128])=[#8:122])-[#6:119]-[#8:120])=[#8:116])=[#8:112])-[#6:106]-[#6:107]-[#6:108](-[#8:110])=[#8:109])=[#8:103])-[#6:98]-[#6:99](-[#6:100])-[#6:101])=[#8:95])-[#6:93])=[#8:90])-[#6:85]-[#6:86](-[#8:88])=[#8:87])=[#8:82])-[#7:6]-[#6:7](-[#6:9](-[#7:14]-[#6:15](-[#6:17](-[#7:22]-[#6:23](-[#6:25](-[#7:30]-[#6:31](-[#6:33](-[#7:36]-[#6:37](-[#6:39](-[#7:44]-[#6:45](-[#6:47](-[#7:54]-[#6:55](-[#6:57](-[#7:59]-[#6:60](-[#6:62](-[#7:64]-[#6:65](-[#6:67](-[#7:72]-[#6:73](-[#6:75](-[#6:77]-[#6:78]-[#16:79]-[#6:80])-[#7:76])=[#8:74])-[#6:68]-[#6:69](-[#8:71])=[#8:70])=[#8:66])-[#6:63])=[#8:61])-[#6:58])=[#8:56])-[#6:48]-[#6:49]1:[#7:53]:[#6:52]:[#7:51]:[#6:50]:1)=[#8:46])-[#6:40]-[#6:41](-[#6:42])-[#6:43])=[#8:38])-[#6:34]-[#8:35])=[#8:32])-[#6:26]-[#6:27](-[#8:29])=[#8:28])=[#8:24])-[#6:18]-[#6:19](-[#6:20])-[#6:21])=[#8:16])-[#6:10]-[#6:11](-[#8:13])=[#8:12])=[#8:8])-[#6:4]
  evidence: Heterologous expression, Knock-out studies; doi:10.1021/jacs.5c03922

References: doi:10.1021/jacs.5c03922, doi:10.1021/cb900133x